Curated chemical-gene interactions, Comparative Toxicogenomics Database
Organism: Mus musculus

The compound results in decreased activity of protein:
- Abcb1a (PMID 17134887)
- Ano1 (PMID 32201246)

Interactions in context:
- ABCG2 protein results in increased export of the compound (PMID 19428349)

Effects on cell and tissue processes:
- the compound inhibits the reaction [ANO1 protein results in increased chloride transmembrane transport], in CHO Cells (PMID 32201246)
- the compound inhibits the reaction [ANO1 protein results in increased chloride transmembrane transport], in Lung, Cell Line, Tumor (PMID 32201246)
- [lipopolysaccharide, Escherichia coli O111 B4 affects lactone metabolic process] which results in increased abundance of the compound, in Colon (PMID 38729284)
- the compound results in increased negative regulation of cell migration, in Lung, Cell Line, Tumor (PMID 32201246)
- the compound results in increased negative regulation of cell population proliferation, in Lung, Cell Line, Tumor (PMID 32201246)
- the compound results in increased positive regulation of apoptotic process, in Lung, Cell Line, Tumor (PMID 32201246)

Compound: moxidectin (MeSH C027837)
